2,2',3,3',6,6'-Hexachlorobiphenyl
KEGG compound C14369
Also called: PCB 136

[Properties]
- Formula: C12H4Cl6
- Exact mass: 357.8444
- Mol weight: 360.87

[Cross-references]
- CAS: 38411-22-2
- PubChem: 17395369
- ChEBI: 34199
- NIKKAJI: J70.033I
